# succinyl-CoA reductase
KEGG ortholog K15038
EC: 1.2.1.76

## Reactions catalysed
- Succinyl-CoA + NADPH + H+ <=> Succinate semialdehyde + NADP+ + CoA (R09280)

## Pathways
- Carbon fixation pathways in prokaryotes (map00720)
- Metabolic pathways (map01100)
- Microbial metabolism in diverse environments (map01120)
- Carbon metabolism (map01200)

## Modules
- Dicarboxylate-hydroxybutyrate cycle (M00374)
- Hydroxypropionate-hydroxybutylate cycle (M00375)

## Functional classification
- Enzymes > 1. Oxidoreductases > 1.2  Acting on the aldehyde or oxo group of donors > 1.2.1  With NAD+ or NADP+ as acceptor > 1.2.1.76  succinate-semialdehyde dehydrogenase (acylating)

## Cross-references
- COG: COG1012

## References
- Ramos-Vera WH et al. Identification of missing genes and enzymes for autotrophic carbon fixation in crenarchaeota. J Bacteriol 193:1201-11 (2011) PMID:21169482 [Pyrobaculum neutrophilum]
